TUBB3 mutation
KEGG variant 10381v1, Homo sapiens
Type: Loss of function
Gene: TUBB3  tubulin beta-3 chain isoform 1

Variations
  mutations; OmimVar: 602661

Networks
  Regulation of kinetochore-microtubule interactions (nt06515)
  Cytoskeleton in neurons (nt06541)

Diseases
  Congenital fibrosis of the extraocular muscles (H00838)
  Complex cortical dysplasia with other brain malformations (H01881)

References
  Tischfield MA et al. Human TUBB3 mutations perturb microtubule dynamics, kinesin interactions, and axon guidance. Cell 140:74-87 (2010) doi:10.1016/j.cell.2009.12.011
  Poirier K et al. Mutations in the neuronal ss-tubulin subunit TUBB3 result in malformation of cortical development and neuronal migration defects. Hum Mol Genet 19:4462-73 (2010) doi:10.1093/hmg/ddq377
